SBML model, repository egonw/xenobiotic-metabolism: WP2646

Lidocaine is primarily metabolized by CYP1A2 but minor involvement of CYP3A4 is observed too. Based on [http://www.genome.jp/kegg-bin/show_pathway?hsa00982 KEGG]


Species
- monoethyl
glycinexylidide: symbol species_0; initial 0; PubChem 24415
- CYP3A4: symbol species_1; initial 0; Ensembl ENSG00000160868
- 4-hydroxy-
2,6-dimethylaniline: symbol species_2; initial 0; CHEBI:55545
- Lidocaine: symbol species_3; initial 0; HMDB HMDB0014426
- 3-hydroxylidocaine: symbol species_4; initial 0; PubChem 161824
- glycinexylidide: symbol species_5; initial 0; CHEBI:357241
- 2,6-xylidine: symbol species_6; initial 0; CHEBI:28738
- 2-amino-3-methylbenzoate: symbol species_7; initial 0; PubChem 4161142
- CYP1A2: symbol species_8; initial 0; Ensembl ENSG00000140505
- 3-hydroxymonoethyl
glycinexylidide: symbol species_9; initial 0; KEGG C16572

Reactions
1. id6747c81e (biochemical reaction): monoethyl
glycinexylidide => glycinexylidide
2. id9c9a3c27 (biochemical reaction): glycinexylidide => 2,6-xylidine
3. idb9262808 (biochemical reaction): Lidocaine => 3-hydroxylidocaine
   catalysts: CYP1A2, CYP3A4
   PMID 10608481, PMID 16918719
4. id28a7c7d9 (biochemical reaction): 2,6-xylidine => 2-amino-3-methylbenzoate
5. idb8588c6a (biochemical reaction): 3-hydroxylidocaine => 3-hydroxymonoethyl
glycinexylidide
6. id99c68ff9 (biochemical reaction): monoethyl
glycinexylidide => 3-hydroxymonoethyl
glycinexylidide
7. id94583f32 (biochemical reaction): Lidocaine => 2,6-xylidine
8. idf6b56c5b (biochemical reaction): 2,6-xylidine => 4-hydroxy-
2,6-dimethylaniline
9. idb4e6360e (biochemical reaction): Lidocaine => monoethyl
glycinexylidide
   catalysts: CYP3A4, CYP1A2
   PMID 10608481, PMID 14749694, PMID 16918719
10. ida635fa68 (biochemical reaction): monoethyl
glycinexylidide => 2,6-xylidine